# cyclin dependent kinase 7
Class: enzyme
Family: CDK7 subfamily
Genes: human CDK7; mouse Cdk7; rat Cdk7

Ligands:
1. Approved drug: trilaciclib (inhibitor, inhibition; pIC50 5.3; human; PMID 26826116)
2. BS-181 (inhibitor, inhibition, selective; pIC50 7.7; human; PMID 19638587)
3. BS-194 (inhibitor, inhibition; pIC50 6.6; human; PMID 21080703)
4. CDK12 inhibitor 2 (inhibitor, inhibition; pIC50 5.0; human; PMID 30067358)
5. CGP74514A (inhibitor, inhibition, non-selective; pIC50 6.6; human; PMID 30234987)
6. Cdk/Crk inhibitor (inhibitor, inhibition; pIC50 7.2; human; PMID 18077363)
7. Cdk2 inhibitor IV (inhibitor, inhibition; pIC50 5.4; human; PMID 16170024)
8. LY3405105 (inhibitor, inhibition, selective; pIC50 7.0; human)
9. RGB-286638 (inhibitor, inhibition; pIC50 7.4; human; PMID 23807770)
10. SU9516 (inhibitor, inhibition, non-selective; pIC50 6.0; human; PMID 30234987)
11. SY-5609 (inhibitor, inhibition; pKd 7.2; human; PMID 34726887)
12. THAL-SNS-032 (inhibitor, inhibition; pIC50 6.4; human; PMID 29251720)
13. THZ1 (inhibitor, inhibition, selective; pIC50 8.5; human; PMID 25043025)
14. asnuciclib (inhibitor, inhibition; pKi 7.0; human; PMID 23301767)
15. mevociclib (inhibitor, inhibition; pKi 7.8; human; PMID 31064851)
16. milciclib (inhibitor, inhibition; pIC50 6.6; human; PMID 30234987)
17. milciclib (inhibitor, inhibition; pIC50 6.8; human; PMID 19603809)
18. mocaciclib (inhibitor, inhibition; pIC50 7.0; human)
19. samuraciclib (inhibitor, inhibition, selective; pIC50 7.4; human; PMID 29545334)
20. zeltociclib (inhibitor, inhibition, selective; pIC50 7.7; human)